MNXR183550: reaction in the MetaNetX namespace

Reaction: 3 a 2-(long-chain-fatty acyl)-trehalose (MNXM163656) + CPD-18567 (MNXM744178) = 4 CPD-18565 (MNXM744303)
Not balanced or not checked.
EC numbers: 2.3.1.M11

The same reaction in each source database:
- ModelSEED rxn40574: 4 CPD-18565 = CPD-18567 + 3 CPD-18702
